D-gluconate degradation: steps and enzymes across species

Class: Carbohydrate acid metabolism. Curated in 19 organisms.

Members:
- Gluconokinase (EC 2.7.1.12), 8 proteins: D-gluconate + ATP = 6-phospho-D-gluconate + ADP + H(+)
- Gluconate permease, 4 proteins
- Probable gluconokinase (EC 2.7.1.12), 3 proteins: D-gluconate + ATP = 6-phospho-D-gluconate + ADP + H(+)
- High-affinity gluconate transporter, 3 proteins
- D-gluconate/D-galactonate dehydratase (EC 4.2.1.140, 4.2.1.39, 4.2.1.6), 2 proteins: D-gluconate = 2-dehydro-3-deoxy-D-gluconate + H2O; D-galactonate = 2-dehydro-3-deoxy-D-galactonate + H2O
- D-gluconate dehydratase (EC 4.2.1.39), 1 protein: D-gluconate = 2-dehydro-3-deoxy-D-gluconate + H2O
- Thermoresistant gluconokinase (EC 2.7.1.12), 1 protein: D-gluconate + ATP = 6-phospho-D-gluconate + ADP + H(+)
Regulators:
- HTH-type transcriptional regulator GntR, 2 proteins
